Viral Biomarkers for Hepatitis B Virus-Related Hepatocellular Carcinoma Occurrence and Recurrence
Viral Biomarkers for Hepatitis B Virus-Related Hepatocellular Carcinoma Occurrence and Recurrence. Yuanyuan Liu, et al. Front Microbiol. 2021;12:665201. PMC8236856, F1

The HBV replication cycle and its secreted products. The HBV virion enters the hepatocyte by NTCP receptor binding, and uncoats prior to entry into the cytoplasm. The viral nucleocapsid is then transported to the nucleus, where it deposits its DNA genome. HBV relaxed-circular DNA (rcDNA) genomes can be repaired and ligated to form cccDNA, the template for all viral RNAs. HBV core antigen (HBcAg) is translated and forms capsids, some of which form around the pregenomic RNA (pgRNA) and viral polymerase. The pgRNA is reverse-transcribed to form either double stranded linear DNA (dslDNA) or rcDNA forms of the virus genome. The mature nucleocapsid is then enveloped by host membranes studded with HBV surface antigen (HBsAg) and secreted at multi-vesicular bodies. Cytoplasmic HBV capsids are recycled at a poor efficiency to the nucleus and do not appear to significantly add to the cccDNA pool (; ; ). In a secondary pathway, HBV dslDNA can integrate into the host genome at host DNA breaks or form defective cccDNA (not shown). Some of these viral components are released in the serum (bottom) by as yet unclear mechanisms (dashed arrows) including within apoptotic bodies of dying hepatocytes, secretion through alternate pathways, or within exosomes. Even the form in which some of these biomarkers exist in the serum is still unknown and controversial (question marks). Figure was generated using Biorender (https://biorender.com/).

Automatic matches of the figure's words to Homo sapiens gene names (unchecked): HSPG2, SDC2, SLC10A1, ERVK-9, ERVK-11, ERVK-19, PARTICL
